A compound

[Properties]
  Formula: C10H11ClO3
  Exact mass: 214.0397
  Mol weight: 214.64

[Classification]
  Pesticides > Pesticides > Herbicides > Phenoxy herbicides

The compound described above: Mecoprop
KEGG compound C18742

[Cross-references]
  CAS: 93-65-2
  PubChem: 124489416
